transcriptional regulator PcaQ (pcaQ, PA0152)

Organism: Pseudomonas aeruginosa PAO1
Location: Cytoplasmic
General function: regulation of transcription, DNA-templated, protocatechuate catabolic process, positive regulation of transcription, DNA-templated
Specific function: sequence-specific DNA binding transcription factor activity, DNA binding